Pathway figure: ERK1/ATF-2 signaling axis contributes to interleukin-1Beta-induced MMP-3 expression in dermal fibroblasts
Paper: ERK1/ATF-2 signaling axis contributes to interleukin-1β-induced MMP-3 expression in dermal fibroblasts. Nanako Kitanaka, et al. PLoS One. 2019;14(9):e0222869. PMC6752866, Fig 9
Text mining of the figure suggests these Homo sapiens genes: ATF2, IL1B, MAPK1, MAPK3, MMP3, IL1A

Caption: In dermal fibroblasts, ERK1 contributes to IL-1β evoked the activation of ERK1/ATF-2 signaling axis, which contributes to cellular migration via MMP-3 expression. ERK2 pathway appears to be necessary for activating other transcription factors in fully MMP-3 expression induced by IL-1β.
